Automatic matches of the figure's words to Homo sapiens gene names (unchecked): LRP6, LRP5, OSBPL2, CTNNB1, ADD1, STAT3, CXXC5, NOTUM, UCP1, RYK, RHOA

Caption: Wnt/β-catenin pathways in obesity pathogenesis. In the canonical Wnt pathway, upon activation by Wnt proteins, β-catenin is released and enters the nucleus as a transcription coactivator of TCF to regulate the transcription of target genes. The activation of Wnt/β-catenin pathway leads to, (1) the supersession of adipogenesis by down-regulating the expression of PPARγ, C1EBPα, Add1, APM, etc.; (2) the inhibition of BAT-related thermogenesis by down-regulating UCP-1; and (3) the increase of insulin sensitivity by down-regulating GSK3β expression in CNS while up-regulating incretins within the small intestinal epithelium. The canonical Wnt signaling can be stimulated by factors including leptin, OSBPL2, and miRNAs like miR-23b, miR-148b miR-4269, and miR-4429. It can also be inhibited by JAK/STAT3 pathway, CXXC5, and NOTUM. These factors are all involved in the pathogenesis of obesity by regulating Wnt/β-catenin signaling pathway. Additionally, Wnt5a, a part of the non-canonical Wnt pathway, induces obesity-associated inflammation in WAT in a JNK-dependent manner, which further contributes to the occurrence of insulin resistance in adipose tissue
Paper: Signaling pathways in obesity: mechanisms and therapeutic interventions. Xue Wen, et al. Signal Transduct Target Ther. 2022;7:298. PMC9420733, F4
Pathway figure: Signaling pathways in obesity: mechanisms and therapeutic interventions
